CR clusters Euk 1

Functional roles, each with the reactions it catalyses.

Transketolase (EC 2.2.1.1)
  rxn00785: D-fructose-6-phosphate + Glyceraldehyde3-phosphate <=> D-Xylulose5-phosphate + D-Erythrose4-phosphate
  rxn01200: Glyceraldehyde3-phosphate + Sedoheptulose7-phosphate <=> ribose-5-phosphate + D-Xylulose5-phosphate
Ribose 5-phosphate isomerase A (EC 5.3.1.6)
  rxn00777: ribose-5-phosphate <=> D-Ribulose5-phosphate
6-phosphogluconate dehydrogenase, decarboxylating (EC 1.1.1.44)
  rxn01115: NADP + 6-Phospho-D-gluconate <=> NADPH + CO2 + D-Ribulose5-phosphate
  rxn11040: NAD + 6-Phospho-D-gluconate <=> NADH + CO2 + D-Ribulose5-phosphate
6-phosphogluconolactonase (EC 3.1.1.31)
  rxn01476: H2O + 6-phospho-D-glucono-1-5-lactone => H+ + 6-Phospho-D-gluconate

Class: Experimental Subsystems